EC 4.2.1.157: (R)-2-hydroxyisocaproyl-CoA dehydratase (BRENDA)
Reaction: (R)-2-hydroxy-4-methylpentanoyl-CoA = 4-methylpent-2-enoyl-CoA + H2O
Class: Lyases > Carbon-oxygen lyases > Hydro-lyases
Synonyms: 2-hydroxyisocaproyl-CoA dehydratase, HadBC
BRENDA pathways: leucine metabolism
MetaCyc pathways: L-leucine degradation IV (reductive Stickland reaction)

Protein in Clostridioides difficile: hadI (Q5U925) (hadI, activator of 2-hydroxyisocaproyl-CoA dehydratase) [Knauer 2012]; hadC (Q5U923), hadB (Q5U924) (hadC: Q5U923, hadB: Q5U924) [Kim 2005, Knauer 2011]; studied in [Kim 2007, Kim 2010]
Natural substrates and products in Clostridioides difficile: (R)-2-hydroxy-4-methylpentanoyl-CoA -> 4-methylpent-2-enoyl-CoA + H2O (i.e. (R)-2-hydroxyisocaproyl-CoA. The enzyme is involved in the reductive branch of L-leucine fermentation; product: i.e. isocaprenoyl-CoA) [Kim 2005]; (R)-2-hydroxy-4-methylpentanoyl-CoA -> 4-methylpent-2-enoyl-CoA + H2O (the enzyme is involved in fermentation of L-leucine) [Knauer 2011]
Substrates and products in Clostridioides difficile: (R)-2-hydroxy-4-methylpentanoyl-CoA -> 4-methylpent-2-enoyl-CoA + H2O (i.e. (R)-2-hydroxyisocaproyl-CoA. The enzyme is specific for the R-isomer. The reduced activator transfers one electron to the dehydratase concomitant with hydrolysis of ATP. The activated dehydratase is separated from the activator and ATP. It catalyzes about 10000 dehydration turnovers until the enzyme becomes inactive. Adding activator, ATP, MgCl2, dithionite and dithioerythritol reactivates the enzyme. The enzymatic elimination of H2O probably occurs in syn-fashion. In assays using (E)-isocaprenoyl-CoA as substrate, no activity can be observed suggesting that the dehydration is irreversible under these conditions or the Z-isomer is the correct product; product: i.e. isocaprenoyl-CoA) [Kim 2005]; (R)-2-hydroxy-4-methylpentanoyl-CoA -> 4-methylpent-2-enoyl-CoA + H2O (the catalyzed reaction, an atypical alpha/beta-dehydration, depends on the reductive formation of ketyl radicals on the substrate generated by injection of a single electron from the ATP-dependent activator protein) [Knauer 2011]
Cofactors in Clostridioides difficile: [4Fe-4S]-center a [4Fe-4S] cluster-containing protein activates 2-hydroxyisocaproyl-CoA dehydratase by an ATP-driven electron transfer. Iron chelation by bathophenanthroline removes the reduced [4Fe-4S] cluster from the activator protein in an ATP-dependent manner. With ADP, no chelation is observed. Chelation of the oxidised [4Fe-4S] cluster occurs faster with ADP than with ATP [Kim 2007]
Metals and ions in Clostridioides difficile: Iron (the enzyme contains 5.7 nonheme iron and 6.1 acid-labile sulfur, determined by chemical analysis) [Kim 2005]; Zn2+ (besides varying amounts of zinc, other metal ions, particularly molybdenum, are not detected in the dehydratase) [Kim 2005]; [4Fe-4S] center (the crystal structure reveals that the heterodimeric protein contains two [4Fe-4S] clusters at a distance of 12 A, each coordinated by three cysteines and one terminal ligand. The cluster in the alpha-subunit is part of the active site. In the absence of substrate, a water/hydroxide ion acts as the fourth ligand. The substrate replaces this ligand and coordinates the cluster via the carbonyl-oxygen of the thioester group. The cluster in the beta-subunit has a terminal sulfhydryl/sulfido ligand and can act as a reservoir to protect the electron from unwanted side reactions via a recycling mechanism) [Knauer 2011]; Iron (the complex of the heterodimeric dehydratase and the homodimeric activator complex contains per mol 8.5 mol Fe corresponding to the sum of 5.0 mol Fe/mol dehydratase and 3.7 mol Fe/mol activator) [Kim 2010]
Activators (+) in Clostridioides difficile: activator HadI the activator of the 2-hydroxyisocaproyl-CoA dehydratase from Clostridium difficile is a homodimeric [4Fe-4S] cluster containing ATPase which is bound in the dimer interface. The crystal structures of the Mg-ADP, Mg-ADPNP, and nucleotide-free states of the reduced activator have been solved at 1.6-3.0 A resolution. Abstraction of the nonacidic beta-proton of the 2-hydroxyacyl-CoA compounds is achieved by the reductive generation of ketyl radicals on the substrate, which is initiated by the transfer of an electron at low redox potentials. The highly energetic electron needed on the dehydratase is donated by a [4Fe-4S] cluster containing ATPase, termed activator. ATP-hydrolysis may not be necessary for electron transfer between the activator and dehydratase. The different propensities of the ATP- versus ADP-bound activator to form a complex with the dehydratase would be in agreement with electron transfer already being enabled by binding of the ATP-bound activator to the dehydratase. ATP-hydrolysis would then be needed to regenerate the ADP-bound state of the activator whose low affinity for the dehydratase would trigger complex dissociation allowing the cycle of reduction of the activator and ATP-induced complex formation between activator and dehydratase to start again [Knauer 2012]; activator HadI (the homodimeric activator is extremely oxygen-sensitive. Recombinant HadI activates the dehydratase in the presence of ATP, MgCl2 and a one-electron reducing agent titanium(III) citrate or dithionite) [Kim 2005]; a [4Fe-4S] cluster-containing protein activates 2-hydroxyisocaproyl-CoA dehydratase by an ATP-driven electron transfer. Reduction of the activator protein and binding of ATP induce conformational changes necessary to transfer the electron to the dehydratase. Interaction of both proteins promotes ATP hydrolysis [Kim 2007]; [4Fe-4S]-center [Kim 2010]
Inhibitors (-) in Clostridioides difficile: bathophenanthroline a [4Fe-4S] cluster-containing protein activates 2-hydroxyisocaproyl-CoA dehydratase by an ATP-driven electron transfer. Iron chelation by bathophenanthroline removes the reduced [4Fe-4S] cluster from the activator protein in an ATP-dependent manner. With ADP, no chelation is observed. Chelation of the oxidised [4Fe-4S] cluster occurs faster with ADP than with ATP [Kim 2007]; AlF4- (AlF4 in combination with ADP traps the interaction of the activator protein with the dehydratase by forming a stable complex containing 1.0 mol homodimeric activator, 1.0 mol heterodimeric dehydratase and 1.2 mol ADP. The formation proceeds much slower than the activation but in an almost irreversible manner. The isolated complex is devoid of any activity) [Kim 2010]
KM in Clostridioides difficile: 0.05-0.08 mM for (R)-2-hydroxy-4-methylpentanoyl-CoA (pH 8.0, temperature not specified in the publication) [Kim 2005]
Function in Clostridioides difficile: metabolism the enzyme is involved in the reductive branch of L-leucine fermentation [Knauer 2012]; metabolism (the enzyme is involved in L-leucine fermentation) [Kim 2005]
Subunits in Clostridioides difficile: homodimer [Knauer 2012]; heterodimer (2 * 43000, SDS-PAGE) [Kim 2005]; heterodimer (1 * 46578 + 1 * 42350, calculated from sequence) [Kim 2005]; heterodimer [Knauer 2011]
Molecular weight in Clostridioides difficile: 42350 Da (1 * 46578 + 1 * 42350, calculated from sequence) [Kim 2005]; 43000 Da (2 * 43000, SDS-PAGE) [Kim 2005]; 46578 Da (1 * 46578 + 1 * 42350, calculated from sequence) [Kim 2005]; 90000 Da (gel filtration) [Kim 2005]; 148000 Da (1:1 protein complex of the heterodimeric dehydratase (89 kDa) and the homodimeric activator (60 kDa), stable only in the presence of AlF4-, gel filtration) [Kim 2010]
pH optimum in Clostridioides difficile: 8 (assay at) [Kim 2005]
Crystal structure in Clostridioides difficile: crystals of the dehydratase are grown at 16°C by the vapor diffusion technique from a reservoir solution containing 18-29% (w/v) PEG 3350 and 100 mM BisTris (pH 6.5). The dehydratase is cocrystallized by incubation with 5 mM (R)-2-hydroxyisocaproate 10 min prior to crystallization [Knauer 2011]
Cloning in Clostridioides difficile: the hadBC and hadI genes from Clostridium difficile are functionally expressed in Escherichia coli. They encode the 2-hydroxyisocaproyl-CoA dehydratase HadBC and its activator HadI [Kim 2005]; overexpression in Escherichia coli [Knauer 2011]
Names used in Clostridioides difficile: 2-hydroxyisocaproyl-CoA dehydratase [Kim 2005]; HadBC [Kim 2005, Knauer 2011]
pH Optimum in Clostridioides difficile: 8 assay at [Knauer 2012]

Protein in Mycobacterium tuberculosis: hadB (I6WYY7), Rv0637 (P9WFJ9) (hadB (I6WYY7), Rv0637 (P9WFJ9): genes hadB and hadC, or Rv0636 and Rv0637, respectively) [Slama 2016]
Natural substrates and products in Mycobacterium tuberculosis: (R)-2-hydroxy-4-methylpentanoyl-CoA -> 4-methylpent-2-enoyl-CoA + H2O [Slama 2016]; 1H-NMR analysis of the unsaturations in the mycolic acid of different Mycobacterium tuberculosis wild-type and mutant strains, overview [Slama 2016]
Function in Mycobacterium tuberculosis: evolution (Mycobacterium tuberculosis strain H37Ra describes a 1 bp insertion in the MRA0648 gene, the orthologue of the Rv0637 (hadC) gene of Mycobacterium tuberculosis strain H37Rv) [Slama 2016]; malfunction (mutation or deletion of hadC affects the biosynthesis of oxygenated mycolic acids, substantially reducing their production level. Myxolic acid distribution is strongly affected by hadC mutation or deletion in Mtb H37Rv with a decrease in the methoxy-mycolic acid content compensated by an increase in alpha-mycolic acids. Additionally, it causes the loss of atypical extra-long mycolic acids. These events have an impact on the morphotype, cording capacity and biofilm growth of the bacilli as well as on their sensitivity to agents such as rifampicin. Deletion of hadC also leads to a dramatic loss of virulence: an almost 4-log drop of the bacterial load in the lungs and spleens of infected immunodeficient mice. Mycolic acids of Mycobacterium tuberculosis and impact of hadC mutation on their relative distribution, Effect of hadC mutation on the morphotype, biofilm growth, tolerance to stresses and virulence of Mycobacterium tuberculosis, phenotypes, detailed overview) [Slama 2016]; malfunction (mutation or deletion of hadC does not affect the growth of Mycobacterium tuberculosis. Myxolic acid distribution is strongly affected by hadC mutation or deletion in Mtb H37Ra with a decrease in the methoxy-mycolic acid content compensated by an increase in alpha-mycolic acids. Complementation of Mycobacterium tuberculosis strain H37Ra with either the wild-type hadC (hadCRv) or both wild-type hadB and hadC allele(s) (hadBCRv) from Mycobacterium tuberculosis strain H37Rv results in similar intermediate phenotypes. Effect of hadC mutation on the morphotype, biofilm growth, tolerance to stresses and virulence of Mycobacterium tuberculosis. Phenotypes, detailed overview) [Slama 2016]; physiological function (involvement of HadBC in the late elongation steps of mycolic acid biosynthesis, involvement of hadC gene in the biosynthesis of atypical extra-long mycolic acids) [Slama 2016]; physiological function (involvement of HadBC in the late elongation steps of mycolic acid biosynthesis, involvement of hadC gene in the biosynthesis of atypical extra-long mycolic acids. Gene hadC is not essential for Mycobacterium tuberculosis growth, inactivity of the hadC gene of H37Ra. Mycolic acids are involved in the pathogenicity of mycobacteria suggesting that there might be a link between the mutation in hadC and the attenuation of Mtb H37Ra) [Slama 2016]
Variants in Mycobacterium tuberculosis: deletion of hadC, phenotype, overview [Slama 2016]; mutation or deletion of hadC, phenotype, overview. The hadC allele of that Mycobacterium tuberculosis strain H37Ra contains the previously reported single nucleotide insertion (C) in a GC rich region at base pair 88 (Rv0637 numbering), that it causes a frameshift in MRA0648, generating an early stop codon. The deletion mutant is termed H37RaDELTAhadC. No complementation is observed after transformation of Mycobacterium tuberculosis H37RvDELTAhadC mutant with hadC allele from Mycobacterium tuberculosis H37Ra (hadCRa), and the complete deletion of this allele in H37Ra does not significantly affect the mycolic distribution. Complementation of Mycobacterium tuberculosis strain H37Ra with either the wild-type hadC (hadCRv) or both wild-type hadB and hadC allele(s) (hadBCRv) from Mycobacterium tuberculosis strain H37Rv results in similar intermediate phenotypes [Slama 2016]
Cloning in Mycobacterium tuberculosis: genes hadB and hadC are encoded in the hadABC locus [Slama 2016]
Names used in Mycobacterium tuberculosis: HadBC dehydratase [Slama 2016]

Protein in Mycobacterium tuberculosis ATCC 25177 / H37Ra: studied in [Slama 2016]
Natural substrates and products in Mycobacterium tuberculosis ATCC 25177 / H37Ra: (R)-2-hydroxy-4-methylpentanoyl-CoA -> 4-methylpent-2-enoyl-CoA + H2O [Slama 2016]; 1H-NMR analysis of the unsaturations in the mycolic acid of different Mycobacterium tuberculosis wild-type and mutant strains, overview [Slama 2016]

Protein in Mycobacterium tuberculosis ATCC 25618/ H37Rv: hadB (I6WYY7), Rv0637 (P9WFJ9) (genes hadB and hadC, or Rv0636 and Rv0637, respectively) [Slama 2016]
Natural substrates and products in Mycobacterium tuberculosis ATCC 25618/ H37Rv: (R)-2-hydroxy-4-methylpentanoyl-CoA -> 4-methylpent-2-enoyl-CoA + H2O [Slama 2016]; 1H-NMR analysis of the unsaturations in the mycolic acid of different Mycobacterium tuberculosis wild-type and mutant strains, overview [Slama 2016]

References:
[Knauer 2012] Knauer, S.H.; Buckel, W.; Dobbek, H. On the ATP-dependent activation of the radical enzyme (R)-2-hydroxyisocaproyl-CoA dehydratase (2012), Biochemistry, 51, 6609-6622.
[Kim 2005] Kim, J.; Darley, D.; Buckel, W. 2-Hydroxyisocaproyl-CoA dehydratase and its activator from Clostridium difficile (2005), FEBS J., 272, 550-561.
[Knauer 2011] Knauer, S.H.; Buckel, W.; Dobbek, H. Structural basis for reductive radical formation and electron recycling in (R)-2-hydroxyisocaproyl-CoA dehydratase (2011), J. Am. Chem. Soc., 133, 4342-4347.
[Kim 2007] Kim, J.; Lu, Y.; Buckel, W. ATP- and redox-induced conformational changes in the activator of the radical enzyme 2-hydroxyisocaproyl-CoA dehydratase (2007), C. R. Chimie, 10, 742-747.
[Kim 2010] Kim, J.; Pierik, A.; Buckel, W. A complex of 2-hydroxyisocaproyl-Coenzyme A dehydratase and its activator from clostridium difficile stabilized by aluminium tetrafluoride-adenosine diphosphate (2010), Chemphyschem, 11, 1307-1312.
[Slama 2016] Slama, N.; Jamet, S.; Frigui, W.; Pawlik, A.; Bottai, D.; Laval, F.; Constant, P.; Lemassu, A.; Cam, K.; Daffe, M.; Brosch, R.; Eynard, N.; Quemard, A. The changes in mycolic acid structures caused by hadC mutation have a dramatic effect on the virulence of Mycobacterium tuberculosis (2016), Mol. Microbiol., 99, 794-807 .